Organism: Dothistroma septosporum (Red band needle blight fungus) (Mycosphaerella pini)

Member: Averufin oxidase A, gene avfA, UniProt Q30DW7, EC 1.-.-.-
  Function: Averufin oxidase A; part of the fragmented gene cluster that mediates the biosynthesis of dothistromin (DOTH), a polyketide toxin very similar in structure to the aflatoxin precursor, versicolorin B (PubMed:12039746, PubMed:17683963, PubMed:22069571, PubMed:23207690, PubMed:23448391). The first step of the pathway is the conversion of acetate to norsolorinic acid (NOR) and requires the fatty acid synthase subunits hexA and hexB, as well as the polyketide synthase pksA (PubMed:16649078, PubMed:23207690). PksA combines a hexanoyl starter unit and 7 malonyl-CoA extender units to synthesize the precursor NOR (By similarity). The hexanoyl starter unit is provided to the acyl-carrier protein (ACP) domain by the fungal fatty acid synthase hexA/hexB (By similarity). The second step is the conversion of NOR to averantin (AVN) and requires the norsolorinic acid ketoreductase nor1, which catalyzes the dehydration of norsolorinic acid to form (1'S)-averantin (PubMed:23207690). The cytochrome P450 monooxygenase avnA then catalyzes the hydroxylation of AVN to 5'hydroxyaverantin (HAVN) (PubMed:23207690). The next step is performed by adhA that transforms HAVN to averufin (AVF) (PubMed:23207690). Averufin might then be converted to hydroxyversicolorone by cypX and avfA (PubMed:23207690). Hydroxyversicolorone is further converted versiconal hemiacetal acetate (VHA) by moxY (PubMed:23207690). VHA is then the substrate for the versiconal hemiacetal acetate esterase est1 to yield versiconal (VAL) (PubMed:23207690). Versicolorin B synthase vbsA then converts VAL to versicolorin B (VERB) by closing the bisfuran ring (PubMed:16649078, PubMed:23207690). Then, the activity of the versicolorin B desaturase verB leads to versicolorin A (VERA) (PubMed:23207690). DotB, a predicted chloroperoxidase, may perform epoxidation of the A-ring of VERA (PubMed:23207690). Alternatively, a cytochrome P450, such as cypX or avnA could catalyze this step (PubMed:23207690). It is also possible that another, uncharacterized, cytochrome P450 enzyme is responsible for this step (PubMed:23207690). Opening of the epoxide could potentially be achieved by the epoxide hydrolase epoA (PubMed:23207690). However, epoA does not seem to be required for DOTH biosynthesis, but other epoxide hydrolases may have the ability to complement this hydrolysis (PubMed:23207690). Alternatively, opening of the epoxide ring could be achieved non-enzymatically (PubMed:23207690). The next step is the deoxygenation of ring A to yield the 5,8-dihydroxyanthraquinone which is most likely catalyzed by the NADPH dehydrogenase encoded by ver1 (PubMed:23207690). The last stages of DOTH biosynthesis are proposed to involve hydroxylation of the bisfuran (PubMed:23207690). OrdB and norB might have oxidative roles here (PubMed:23207690). An alternative possibility is that cytochrome P450 monoogenases such as avnA and cypX might perform these steps in addition to previously proposed steps (PubMed:23207690).
  Evidence for the pathway: curator inference (PMID:22069571, PMID:23207690)
Member: Cytochrome P450 monooxygenase cypX, gene cypX, UniProt Q30DW6, EC 1.-.-.-
  Cofactors: heme
  Location: Membrane; Single-pass membrane protein
  Function: Cytochrome P450 monooxygenase; part of the fragmented gene cluster that mediates the biosynthesis of dothistromin (DOTH), a polyketide toxin very similar in structure to the aflatoxin precursor, versicolorin B (PubMed:12039746, PubMed:17683963, PubMed:22069571, PubMed:23207690, PubMed:23448391). The first step of the pathway is the conversion of acetate to norsolorinic acid (NOR) and requires the fatty acid synthase subunits hexA and hexB, as well as the polyketide synthase pksA (PubMed:16649078, PubMed:23207690). PksA combines a hexanoyl starter unit and 7 malonyl-CoA extender units to synthesize the precursor NOR (By similarity). The hexanoyl starter unit is provided to the acyl-carrier protein (ACP) domain by the fungal fatty acid synthase hexA/hexB (By similarity). The second step is the conversion of NOR to averantin (AVN) and requires the norsolorinic acid ketoreductase nor1, which catalyzes the dehydration of norsolorinic acid to form (1'S)-averantin (PubMed:23207690). The cytochrome P450 monooxygenase avnA then catalyzes the hydroxylation of AVN to 5'hydroxyaverantin (HAVN) (PubMed:23207690). The next step is performed by adhA that transforms HAVN to averufin (AVF) (PubMed:23207690). Averufin might then be converted to hydroxyversicolorone by cypX and avfA (PubMed:23207690). Hydroxyversicolorone is further converted versiconal hemiacetal acetate (VHA) by moxY (PubMed:23207690). VHA is then the substrate for the versiconal hemiacetal acetate esterase est1 to yield versiconal (VAL) (PubMed:23207690). Versicolorin B synthase vbsA then converts VAL to versicolorin B (VERB) by closing the bisfuran ring (PubMed:16649078, PubMed:23207690). Then, the activity of the versicolorin B desaturase verB leads to versicolorin A (VERA) (PubMed:23207690). DotB, a predicted chloroperoxidase, may perform epoxidation of the A-ring of VERA (PubMed:23207690). Alternatively, a cytochrome P450, such as cypX or avnA could catalyze this step (PubMed:23207690). It is also possible that another, uncharacterized, cytochrome P450 enzyme is responsible for this step (PubMed:23207690). Opening of the epoxide could potentially be achieved by the epoxide hydrolase epoA (PubMed:23207690). However, epoA does not seem to be required for DOTH biosynthesis, but other epoxide hydrolases may have the ability to complement this hydrolysis (PubMed:23207690). Alternatively, opening of the epoxide ring could be achieved non-enzymatically (PubMed:23207690). The next step is the deoxygenation of ring A to yield the 5,8-dihydroxyanthraquinone which is most likely catalyzed by the NADPH dehydrogenase encoded by ver1 (PubMed:23207690). The last stages of DOTH biosynthesis are proposed to involve hydroxylation of the bisfuran (PubMed:23207690). OrdB and norB might have oxidative roles here (PubMed:23207690). An alternative possibility is that cytochrome P450 monoogenases such as avnA and cypX might perform these steps in addition to previously proposed steps (PubMed:23207690).
  Evidence for the pathway: curator inference (PMID:22069571, PMID:23207690)
Member: Dothistromin biosynthesis peroxidase dotB, gene dotB, UniProt Q8TFD4, EC 1.11.1.-
  Cofactors: heme b
  Function: Peroxidase; part of the fragmented gene cluster that mediates the biosynthesis of dothistromin (DOTH), a polyketide toxin very similar in structure to the aflatoxin precursor, versicolorin B (PubMed:12039746, PubMed:17683963, PubMed:22069571, PubMed:23207690, PubMed:23448391). The first step of the pathway is the conversion of acetate to norsolorinic acid (NOR) and requires the fatty acid synthase subunits hexA and hexB, as well as the polyketide synthase pksA (PubMed:16649078, PubMed:23207690). PksA combines a hexanoyl starter unit and 7 malonyl-CoA extender units to synthesize the precursor NOR (By similarity). The hexanoyl starter unit is provided to the acyl-carrier protein (ACP) domain by the fungal fatty acid synthase hexA/hexB (By similarity). The second step is the conversion of NOR to averantin (AVN) and requires the norsolorinic acid ketoreductase nor1, which catalyzes the dehydration of norsolorinic acid to form (1'S)-averantin (PubMed:23207690). The cytochrome P450 monooxygenase avnA then catalyzes the hydroxylation of AVN to 5'hydroxyaverantin (HAVN) (PubMed:23207690). The next step is performed by adhA that transforms HAVN to averufin (AVF) (PubMed:23207690). Averufin might then be converted to hydroxyversicolorone by cypX and avfA (PubMed:23207690). Hydroxyversicolorone is further converted versiconal hemiacetal acetate (VHA) by moxY (PubMed:23207690). VHA is then the substrate for the versiconal hemiacetal acetate esterase est1 to yield versiconal (VAL) (PubMed:23207690). Versicolorin B synthase vbsA then converts VAL to versicolorin B (VERB) by closing the bisfuran ring (PubMed:16649078, PubMed:23207690). Then, the activity of the versicolorin B desaturase verB leads to versicolorin A (VERA) (PubMed:23207690). DotB, a predicted chloroperoxidase, may perform epoxidation of the A-ring of VERA (PubMed:23207690). Alternatively, a cytochrome P450, such as cypX or avnA could catalyze this step (PubMed:23207690). It is also possible that another, uncharacterized, cytochrome P450 enzyme is responsible for this step (PubMed:23207690). Opening of the epoxide could potentially be achieved by the epoxide hydrolase epoA (PubMed:23207690). However, epoA does not seem to be required for DOTH biosynthesis, but other epoxide hydrolases may have the ability to complement this hydrolysis (PubMed:23207690). Alternatively, opening of the epoxide ring could be achieved non-enzymatically (PubMed:23207690). The next step is the deoxygenation of ring A to yield the 5,8-dihydroxyanthraquinone which is most likely catalyzed by the NADPH dehydrogenase encoded by ver1 (PubMed:23207690). The last stages of DOTH biosynthesis are proposed to involve hydroxylation of the bisfuran (PubMed:23207690). OrdB and norB might have oxidative roles here (PubMed:23207690). An alternative possibility is that cytochrome P450 monoogenases such as avnA and cypX might perform these steps in addition to previously proposed steps (PubMed:23207690).
  Evidence for the pathway: curator inference (PMID:22069571, PMID:23207690)
Member: Putative epoxide hydrolase, gene epoA, UniProt Q30DW8, EC 3.-.-.-
  Function: Putative epoxide hydrolase; part of the fragmented gene cluster that mediates the biosynthesis of dothistromin (DOTH), a polyketide toxin very similar in structure to the aflatoxin precursor, versicolorin B (PubMed:12039746, PubMed:17683963, PubMed:22069571, PubMed:23207690, PubMed:23448391). The first step of the pathway is the conversion of acetate to norsolorinic acid (NOR) and requires the fatty acid synthase subunits hexA and hexB, as well as the polyketide synthase pksA (PubMed:16649078, PubMed:23207690). PksA combines a hexanoyl starter unit and 7 malonyl-CoA extender units to synthesize the precursor NOR (By similarity). The hexanoyl starter unit is provided to the acyl-carrier protein (ACP) domain by the fungal fatty acid synthase hexA/hexB (By similarity). The second step is the conversion of NOR to averantin (AVN) and requires the norsolorinic acid ketoreductase nor1, which catalyzes the dehydration of norsolorinic acid to form (1'S)-averantin (PubMed:23207690). The cytochrome P450 monooxygenase avnA then catalyzes the hydroxylation of AVN to 5'hydroxyaverantin (HAVN) (PubMed:23207690). The next step is performed by adhA that transforms HAVN to averufin (AVF) (PubMed:23207690). Averufin might then be converted to hydroxyversicolorone by cypX and avfA (PubMed:23207690). Hydroxyversicolorone is further converted versiconal hemiacetal acetate (VHA) by moxY (PubMed:23207690). VHA is then the substrate for the versiconal hemiacetal acetate esterase est1 to yield versiconal (VAL) (PubMed:23207690). Versicolorin B synthase vbsA then converts VAL to versicolorin B (VERB) by closing the bisfuran ring (PubMed:16649078, PubMed:23207690). Then, the activity of the versicolorin B desaturase verB leads to versicolorin A (VERA) (PubMed:23207690). DotB, a predicted chloroperoxidase, may perform epoxidation of the A-ring of VERA (PubMed:23207690). Alternatively, a cytochrome P450, such as cypX or avnA could catalyze this step (PubMed:23207690). It is also possible that another, uncharacterized, cytochrome P450 enzyme is responsible for this step (PubMed:23207690). Opening of the epoxide could potentially be achieved by the epoxide hydrolase epoA (PubMed:23207690). However, epoA does not seem to be required for DOTH biosynthesis, but other epoxide hydrolases may have the ability to complement this hydrolysis (PubMed:23207690). Alternatively, opening of the epoxide ring could be achieved non-enzymatically (PubMed:23207690). The next step is the deoxygenation of ring A to yield the 5,8-dihydroxyanthraquinone which is most likely catalyzed by the NADPH dehydrogenase encoded by ver1 (PubMed:23207690). The last stages of DOTH biosynthesis are proposed to involve hydroxylation of the bisfuran (PubMed:23207690). OrdB and norB might have oxidative roles here (PubMed:23207690). An alternative possibility is that cytochrome P450 monoogenases such as avnA and cypX might perform these steps in addition to previously proposed steps (PubMed:23207690).
  Evidence for the pathway: curator inference (PMID:22069571, PMID:23207690)
Member: Fatty acid synthase alpha subunit hexA, gene hexA, UniProt A7TUG9, EC 2.3.1.86, 1.1.1.100, 2.3.1.41
  acetyl-CoA + n malonyl-CoA + 2n NADPH + 4n H(+) = a long-chain-acyl-CoA + n CoA + n CO2 + 2n NADP(+).
  a fatty acyl-[ACP] + malonyl-[ACP] + H(+) = a 3-oxoacyl-[ACP] + holo-[ACP] + CO2 [RHEA:22836]
  a (3R)-hydroxyacyl-[ACP] + NADP(+) = a 3-oxoacyl-[ACP] + NADPH + H(+) [RHEA:17397]
  Evidence for the pathway: curator inference (PMID:22069571, PMID:23207690)
Member: FAD-binding monooxygenase moxY, gene moxY, UniProt Q30DW9, EC 1.14.13.-
  Cofactors: FAD
  Function: FAD-binding monooxygenase; part of the fragmented gene cluster that mediates the biosynthesis of dothistromin (DOTH), a polyketide toxin very similar in structure to the aflatoxin precursor, versicolorin B (PubMed:12039746, PubMed:17683963, PubMed:22069571, PubMed:23207690, PubMed:23448391). The first step of the pathway is the conversion of acetate to norsolorinic acid (NOR) and requires the fatty acid synthase subunits hexA and hexB, as well as the polyketide synthase pksA (PubMed:16649078, PubMed:23207690). PksA combines a hexanoyl starter unit and 7 malonyl-CoA extender units to synthesize the precursor NOR (By similarity). The hexanoyl starter unit is provided to the acyl-carrier protein (ACP) domain by the fungal fatty acid synthase hexA/hexB (By similarity). The second step is the conversion of NOR to averantin (AVN) and requires the norsolorinic acid ketoreductase nor1, which catalyzes the dehydration of norsolorinic acid to form (1'S)-averantin (PubMed:23207690). The cytochrome P450 monooxygenase avnA then catalyzes the hydroxylation of AVN to 5'hydroxyaverantin (HAVN) (PubMed:23207690). The next step is performed by adhA that transforms HAVN to averufin (AVF) (PubMed:23207690). Averufin might then be converted to hydroxyversicolorone by cypX and avfA (PubMed:23207690). Hydroxyversicolorone is further converted versiconal hemiacetal acetate (VHA) by moxY (PubMed:23207690). VHA is then the substrate for the versiconal hemiacetal acetate esterase est1 to yield versiconal (VAL) (PubMed:23207690). Versicolorin B synthase vbsA then converts VAL to versicolorin B (VERB) by closing the bisfuran ring (PubMed:16649078, PubMed:23207690). Then, the activity of the versicolorin B desaturase verB leads to versicolorin A (VERA) (PubMed:23207690). DotB, a predicted chloroperoxidase, may perform epoxidation of the A-ring of VERA (PubMed:23207690). Alternatively, a cytochrome P450, such as cypX or avnA could catalyze this step (PubMed:23207690). It is also possible that another, uncharacterized, cytochrome P450 enzyme is responsible for this step (PubMed:23207690). Opening of the epoxide could potentially be achieved by the epoxide hydrolase epoA (PubMed:23207690). However, epoA does not seem to be required for DOTH biosynthesis, but other epoxide hydrolases may have the ability to complement this hydrolysis (PubMed:23207690). Alternatively, opening of the epoxide ring could be achieved non-enzymatically (PubMed:23207690). The next step is the deoxygenation of ring A to yield the 5,8-dihydroxyanthraquinone which is most likely catalyzed by the NADPH dehydrogenase encoded by ver1 (PubMed:23207690). The last stages of DOTH biosynthesis are proposed to involve hydroxylation of the bisfuran (PubMed:23207690). OrdB and norB might have oxidative roles here (PubMed:23207690). An alternative possibility is that cytochrome P450 monoogenases such as avnA and cypX might perform these steps in addition to previously proposed steps (PubMed:23207690).
  Evidence for the pathway: curator inference (PMID:22069571, PMID:23207690)
Member: Norsolorinic acid synthase, gene pksA, UniProt Q30DW5, EC 2.3.1.221
  hexanoyl-[ACP] + 7 malonyl-CoA + 6 H(+) = noranthrone + holo-[ACP] + 7 CO2 + 7 CoA + 2 H2O [RHEA:35179]
  Cofactors: pantetheine 4'-phosphate
  Evidence for the pathway: curator inference (PMID:22069571, PMID:23207690)
Member: Versicolorin B synthase, gene vbsA, UniProt A4UHS8, EC 4.2.1.143, 4.2.1.142
  (2S-3S)-versiconal hemiacetal = versicolorin B + H2O [RHEA:33859]
  (S)-5'-oxoaverantin + H(+) = (1'S,5'S)-averufin + H2O [RHEA:35671]
  Cofactors: FAD
  Location: Cytoplasm, cytosol
  Evidence for the pathway: curator inference (PMID:22069571, PMID:23207690)
Member: Versicolorin reductase 1, gene ver1, UniProt Q8TFD5, EC 1.1.-.-
  Location: Cytoplasm, cytosol
  Function: Versicolorin reductase; part of the fragmented gene cluster that mediates the biosynthesis of dothistromin (DOTH), a polyketide toxin very similar in structure to the aflatoxin precursor, versicolorin B (PubMed:12039746, PubMed:17683963, PubMed:22069571, PubMed:23207690, PubMed:23448391). The first step of the pathway is the conversion of acetate to norsolorinic acid (NOR) and requires the fatty acid synthase subunits hexA and hexB, as well as the polyketide synthase pksA (PubMed:16649078, PubMed:23207690). PksA combines a hexanoyl starter unit and 7 malonyl-CoA extender units to synthesize the precursor NOR (By similarity). The hexanoyl starter unit is provided to the acyl-carrier protein (ACP) domain by the fungal fatty acid synthase hexA/hexB (By similarity). The second step is the conversion of NOR to averantin (AVN) and requires the norsolorinic acid ketoreductase nor1, which catalyzes the dehydration of norsolorinic acid to form (1'S)-averantin (PubMed:23207690). The cytochrome P450 monooxygenase avnA then catalyzes the hydroxylation of AVN to 5'hydroxyaverantin (HAVN) (PubMed:23207690). The next step is performed by adhA that transforms HAVN to averufin (AVF) (PubMed:23207690). Averufin might then be converted to hydroxyversicolorone by cypX and avfA (PubMed:23207690). Hydroxyversicolorone is further converted versiconal hemiacetal acetate (VHA) by moxY (PubMed:23207690). VHA is then the substrate for the versiconal hemiacetal acetate esterase est1 to yield versiconal (VAL) (PubMed:23207690). Versicolorin B synthase vbsA then converts VAL to versicolorin B (VERB) by closing the bisfuran ring (PubMed:16649078, PubMed:23207690). Then, the activity of the versicolorin B desaturase verB leads to versicolorin A (VERA) (PubMed:23207690). DotB, a predicted chloroperoxidase, may perform epoxidation of the A-ring of VERA (PubMed:23207690). Alternatively, a cytochrome P450, such as cypX or avnA could catalyze this step (PubMed:23207690). It is also possible that another, uncharacterized, cytochrome P450 enzyme is responsible for this step (PubMed:23207690). Opening of the epoxide could potentially be achieved by the epoxide hydrolase epoA (PubMed:23207690). However, epoA does not seem to be required for DOTH biosynthesis, but other epoxide hydrolases may have the ability to complement this hydrolysis (PubMed:23207690). Alternatively, opening of the epoxide ring could be achieved non-enzymatically (PubMed:23207690). The next step is the deoxygenation of ring A to yield the 5,8-dihydroxyanthraquinone which is most likely catalyzed by the NADPH dehydrogenase encoded by ver1 (PubMed:23207690). The last stages of DOTH biosynthesis are proposed to involve hydroxylation of the bisfuran (PubMed:23207690). OrdB and norB might have oxidative roles here (PubMed:23207690). An alternative possibility is that cytochrome P450 monoogenases such as avnA and cypX might perform these steps in addition to previously proposed steps (PubMed:23207690).
  Evidence for the pathway: curator inference (PMID:22069571, PMID:23207690)

Pathway: Mycotoxin biosynthesis in Dothistroma septosporum (Red band needle blight fungus) (Mycosphaerella pini).
